Uric Acid
organism not stated, Comparative Toxicogenomics Database, MeSH D014527

Interactions in context:
- Acetylcysteine inhibits the reaction [[MB protein co-treated with Hydrogen Peroxide] results in increased oxidation of Uric Acid] (PMID 3199797)
- Glutathione inhibits the reaction [[MB protein co-treated with Hydrogen Peroxide] results in increased oxidation of Uric Acid] (PMID 3199797)
- [MB protein co-treated with Hydrogen Peroxide] results in increased oxidation of Uric Acid (PMID 3199797)
- Tiopronin inhibits the reaction [[MB protein co-treated with Hydrogen Peroxide] results in increased oxidation of Uric Acid] (PMID 3199797)
- 3-coumaric acid inhibits the reaction [XDH protein alternative form results in increased chemical synthesis of Uric Acid] (PMID 19231354)
- Allopurinol inhibits the reaction [[XDH protein results in increased metabolism of Xanthine] which results in increased chemical synthesis of Uric Acid] (PMID 14982945)
- [Allopurinol results in decreased activity of XDH protein] which results in decreased chemical synthesis of Uric Acid (PMID 34044073)
- Apigenin inhibits the reaction [XDH protein alternative form results in increased chemical synthesis of Uric Acid] (PMID 19231354)
- [baicalein results in decreased activity of XDH protein] which results in decreased chemical synthesis of Uric Acid (PMID 34044073)
- [baicalin results in decreased activity of XDH protein] which results in decreased chemical synthesis of Uric Acid (PMID 34044073)
- Catechin inhibits the reaction [XDH protein alternative form results in increased chemical synthesis of Uric Acid] (PMID 19231354)
- Chlorogenic Acid inhibits the reaction [XDH protein alternative form results in increased chemical synthesis of Uric Acid] (PMID 19231354)
- Ellagic Acid inhibits the reaction [XDH protein alternative form results in increased chemical synthesis of Uric Acid] (PMID 19231354)
- epicatechin gallate inhibits the reaction [XDH protein alternative form results in increased chemical synthesis of Uric Acid] (PMID 19231354)
- epigallocatechin gallate inhibits the reaction [XDH protein alternative form results in increased chemical synthesis of Uric Acid] (PMID 19231354)
- ferulic acid inhibits the reaction [XDH protein alternative form results in increased chemical synthesis of Uric Acid] (PMID 19231354)
- Gallic Acid inhibits the reaction [XDH protein alternative form results in increased chemical synthesis of Uric Acid] (PMID 19231354)
- gallocatechol inhibits the reaction [XDH protein alternative form results in increased chemical synthesis of Uric Acid] (PMID 19231354)
- kaempferol inhibits the reaction [XDH protein alternative form results in increased chemical synthesis of Uric Acid] (PMID 19231354)
- Luteolin inhibits the reaction [XDH protein alternative form results in increased chemical synthesis of Uric Acid] (PMID 19231354)
- myricetin inhibits the reaction [XDH protein alternative form results in increased chemical synthesis of Uric Acid] (PMID 19231354)
- naringin inhibits the reaction [XDH protein alternative form results in increased chemical synthesis of Uric Acid] (PMID 19231354)
- Plant Extracts inhibits the reaction [XDH protein alternative form results in increased chemical synthesis of Uric Acid] (PMID 19231354)
- Quercetin inhibits the reaction [XDH protein alternative form results in increased chemical synthesis of Uric Acid] (PMID 19231354)
- Rosmarinic Acid inhibits the reaction [XDH protein alternative form results in increased chemical synthesis of Uric Acid] (PMID 19231354)
- XDH protein alternative form results in increased chemical synthesis of Uric Acid (PMID 19231354)
- XDH protein results in increased chemical synthesis of Uric Acid (PMID 9091892)
- [XDH protein results in increased metabolism of Xanthine] which results in increased chemical synthesis of Uric Acid (PMID 14982945)
